# C1c-C2b:O1a-*:C1c+C2b-C1c+C2b; C2b-C1y:*-O2x:C1c+C2b-C1y+C2b; O1a-O2x:*-C1y:C1c-C1y
KEGG reaction class RC01730 (atom-type changes at the reaction centre, the different atoms and the matched atoms)

## Substrate-product pairs
* Lipoxin B4 / 5,6-Epoxytetraene

## Reactions
* 5,6-Epoxytetraene + H2O <=> Lipoxin B4 (R07032)

## Pathways
* Arachidonic acid metabolism (rn00590)
* Metabolic pathways (rn01100)
